Candidate Mus musculus genes, from OCR of the figure and alias matching: Bdnf, 106821731, Src, ap, Apk, Keap1

Caption: Summary of Nrf2/ARE-related pathways. Under homeostasis condition, Nrf2 and NF-κB would bind to the inhibitors and further be degraded. Oxidative stress induces modification of Keap1 and phosphorylation of IκB, resulting in the dissociation of Nrf2 from Keap1 and NF-κB from IκB. The active Nrf2 translocates into the nucleus, binds to ARE, and initiates antioxidants transcription. p38 MAPK would enhance the combination of Nrf2 and Keap1, thus reducing the active Nrf2. BDNF can enhance the accumulation and transactivation of Nrf2 via PKC pathway. GSK-3β would enhance Nrf2 nuclear export and degradation, which would be inhibited by PI3K/Akt pathway. Furthermore, Nrf2 can promote mitochondria biogenesis. BDNF: brain-derived neurotrophic factor; TrkB: tropomyosin-related kinase receptor type B; p75 NTR: p75 neurotrophin receptor; PI3K: phosphatidylinositol-3-kinase; Akt: protein kinase B; GSK-3β : glycogen synthase kinase-3 beta; Nrf2: nuclear factor erythroid 2-related factor 2; ARE: antioxidant response element; PKC: protein kinase C; c-Src: cellular src; CK2: casein kinase 2; MAPK: mitogen-activated protein kinase; Keap1: kelch-like ECH-associated protein 1; IκB : NF-κB inhibitor; NF-κB: nuclear factor kappa B.
Paper: Effects of Acupuncture on Oxidative Stress Amelioration via Nrf2/ARE-Related Pathways in Alzheimer and Parkinson Diseases. Teng-I Huang, et al. Evid Based Complement Alternat Med. 2021;2021:6624976. PMC8096560, F2
Pathway figure: Acupuncture on Oxidative Stress Amelioration via Nrf2/ARE-Related Pathways in Alzheimer and Parkinson Diseases
